Drug: Onternabez (USAN)
KEGG drug D12305

## Properties
  Formula: C27H42O3
  Exact mass: 414.3134
  Mol weight: 414.62

## Efficacy
  Respiratory response inducer, Cannabinoid receptor agonist

## Targets
  CNR

## Pathways of the targets
  Neuroactive ligand-receptor interaction (hsa04080)

## Classification
  Target-based classification of drugs > G Protein-coupled receptors > Rhodopsin family > Cannabinoid > CNR

## Comment
  For the treatment of acute respiratory distress syndrome (ARDS) associated with SARS-CoV-2 (COVID-19) infection

## Cross-references
  CAS: 256934-39-1
  PubChem: 497620718
  PDB-CCD: KO3[PDBj]
